duvelisib
organism not stated, Comparative Toxicogenomics Database, MeSH C586691

Duvelisib results in decreased activity of protein:
- PIK3CD, PIK3CG (PMID 27174919)

Effects on cell and tissue processes:
- duvelisib results in decreased cell adhesion, in Cell Line, Tumor (PMID 27174919)
- duvelisib results in decreased cell migration, in Cell Line, Tumor (PMID 27174919)
- duvelisib results in decreased cell population proliferation, in Cell Line, Tumor (PMID 27174919)
